Transport (pathway) (part 7 of 10)

ModelSEED model template for microbial. Each reaction is followed by the functional roles that bring it into a model.

H2O [inside] + ATP [inside] + durhamycin A [inside] => ADP [inside] + Phosphate [inside] + H+ [inside] + durhamycin A [outside] (rxn18846; gapfilling)
H2O [inside] + ATP [inside] + 4,5-Methylenedioxy-6-hydroxyaurone [inside] => ADP [inside] + Phosphate [inside] + H+ [inside] + 4,5-Methylenedioxy-6-hydroxyaurone [outside] (rxn18854; gapfilling)
H2O [inside] + ATP [inside] + Streptothricin F [inside] => ADP [inside] + Phosphate [inside] + H+ [inside] + Streptothricin F [outside] (rxn18855; gapfilling)
H2O [inside] + ATP [inside] + Penicillin K [inside] => ADP [inside] + Phosphate [inside] + H+ [inside] + Penicillin K [outside] (rxn18856; gapfilling)
H2O [inside] + ATP [inside] + Cephamycin C [inside] => ADP [inside] + Phosphate [inside] + H+ [inside] + Cephamycin C [outside] (rxn18857; gapfilling)
H2O [inside] + ATP [inside] + Methicillin [inside] => ADP [inside] + Phosphate [inside] + H+ [inside] + Methicillin [outside] (rxn18858; gapfilling)
H2O [inside] + ATP [inside] + Cefalexin [inside] => ADP [inside] + Phosphate [inside] + H+ [inside] + Cefalexin [outside] (rxn18859; gapfilling)
H2O [inside] + ATP [inside] + Cefaloridine [inside] => ADP [inside] + Phosphate [inside] + H+ [inside] + Cefaloridine [outside] (rxn18860; gapfilling)
H2O [inside] + ATP [inside] + Cefalotin [inside] => ADP [inside] + Phosphate [inside] + H+ [inside] + Cefalotin [outside] (rxn18861; gapfilling)
H2O [inside] + ATP [inside] + cephalosporin 87/312 [inside] => ADP [inside] + Phosphate [inside] + H+ [inside] + cephalosporin 87/312 [outside] (rxn18862; gapfilling)
H2O [inside] + ATP [inside] + Imipenem [inside] => ADP [inside] + Phosphate [inside] + H+ [inside] + Imipenem [outside] (rxn18863; gapfilling)
H2O [inside] + ATP [inside] + (7R)-3-((E)-2,4-Dinitrostyryl)-7-(2-thienylacetamido)-3-cephem-4-carboxylic acid [inside] => ADP [inside] + Phosphate [inside] + H+ [inside] + (7R)-3-((E)-2,4-Dinitrostyryl)-7-(2-thienylacetamido)-3-cephem-4-carboxylic acid [outside] (rxn18864; gapfilling)
H2O [inside] + ATP [inside] + Clavulanate [inside] => ADP [inside] + Phosphate [inside] + H+ [inside] + Clavulanate [outside] (rxn18865; gapfilling)
H2O [inside] + ATP [inside] + 1-Carbapen-2-em-3-carboxylic acid [inside] => ADP [inside] + Phosphate [inside] + H+ [inside] + 1-Carbapen-2-em-3-carboxylic acid [outside] (rxn18866; gapfilling)
H2O [inside] + ATP [inside] + phenazine-1-carboxylic acid [inside] => ADP [inside] + Phosphate [inside] + H+ [inside] + phenazine-1-carboxylic acid [outside] (rxn18867; gapfilling)
H2O [inside] + ATP [inside] + 2-hydroxy-5,10-diazaanthracene [inside] => ADP [inside] + Phosphate [inside] + H+ [inside] + 2-hydroxy-5,10-diazaanthracene [outside] (rxn18868; gapfilling)
H2O [inside] + ATP [inside] + Albaflavenone [inside] => ADP [inside] + Phosphate [inside] + H+ [inside] + Albaflavenone [outside] (rxn18869; gapfilling)
H2O [inside] + ATP [inside] + Fosfomycin [inside] => ADP [inside] + Phosphate [inside] + H+ [inside] + Fosfomycin [outside] (rxn18870; gapfilling)
H2O [inside] + ATP [inside] + piericidin A [inside] => ADP [inside] + Phosphate [inside] + H+ [inside] + piericidin A [outside] (rxn18871; gapfilling)
H2O [inside] + ATP [inside] + Thiolactomycin [inside] => ADP [inside] + Phosphate [inside] + H+ [inside] + Thiolactomycin [outside] (rxn18872; gapfilling)
H2O [inside] + ATP [inside] + myxothiazol [inside] => ADP [inside] + Phosphate [inside] + H+ [inside] + myxothiazol [outside] (rxn18873; gapfilling)
H2O [inside] + ATP [inside] + polymyxin B1 [inside] => ADP [inside] + Phosphate [inside] + H+ [inside] + polymyxin B1 [outside] (rxn18874; gapfilling)
H2O [inside] + ATP [inside] + Borrelidin [inside] => ADP [inside] + Phosphate [inside] + H+ [inside] + Borrelidin [outside] (rxn18875; gapfilling)
H2O [inside] + ATP [inside] + Tetracycline [inside] => ADP [inside] + Phosphate [inside] + H+ [inside] + Tetracycline [outside] (rxn18876; gapfilling)
H2O [inside] + ATP [inside] + amiclenomycin [inside] => ADP [inside] + Phosphate [inside] + H+ [inside] + amiclenomycin [outside] (rxn18877; gapfilling)
H2O [inside] + ATP [inside] + penem CGP31608 [inside] => ADP [inside] + Phosphate [inside] + H+ [inside] + penem CGP31608 [outside] (rxn18878; gapfilling)
H2O [inside] + ATP [inside] + Cefradine [inside] => ADP [inside] + Phosphate [inside] + H+ [inside] + Cefradine [outside] (rxn18879; gapfilling)
H2O [inside] + ATP [inside] + fosmidomycin [inside] => ADP [inside] + Phosphate [inside] + H+ [inside] + fosmidomycin [outside] (rxn18880; gapfilling)
H2O [inside] + ATP [inside] + PA155A [inside] => ADP [inside] + Phosphate [inside] + H+ [inside] + PA155A [outside] (rxn18881; gapfilling)
H2O [inside] + ATP [inside] + Dihydrokalafungin [inside] => ADP [inside] + Phosphate [inside] + H+ [inside] + Dihydrokalafungin [outside] (rxn18882; gapfilling)
H2O [inside] + ATP [inside] + actinorhodin intermediate [inside] => ADP [inside] + Phosphate [inside] + H+ [inside] + actinorhodin intermediate [outside] (rxn18883; gapfilling)
H2O [inside] + ATP [inside] + Actinorhodin [inside] => ADP [inside] + Phosphate [inside] + H+ [inside] + Actinorhodin [outside] (rxn18884; gapfilling)
H2O [inside] + ATP [inside] + DAOC [inside] => ADP [inside] + Phosphate [inside] + H+ [inside] + DAOC [outside] (rxn18885; gapfilling)
H2O [inside] + ATP [inside] + (R)-1-(threo-4-Hydroxy-L-3,6-diaminohexanoic acid)-6-[L-2-(2-amino-1,4,5,6-tetrahydro-4-pyrimidinyl)glycine]viomycin [inside] => ADP [inside] + Phosphate [inside] + H+ [inside] + (R)-1-(threo-4-Hydroxy-L-3,6-diaminohexanoic acid)-6-[L-2-(2-amino-1,4,5,6-tetrahydro-4-pyrimidinyl)glycine]viomycin [outside] (rxn18886; gapfilling)
H2O [inside] + ATP [inside] + Hygromycin B [inside] => ADP [inside] + Phosphate [inside] + H+ [inside] + Hygromycin B [outside] (rxn18887; gapfilling)
H2O [inside] + ATP [inside] + Flavomycin [inside] => ADP [inside] + Phosphate [inside] + H+ [inside] + Flavomycin [outside] (rxn18888; gapfilling)
H2O [inside] + ATP [inside] + Romicil [inside] => ADP [inside] + Phosphate [inside] + H+ [inside] + Romicil [outside] (rxn18889; gapfilling)
H2O [inside] + ATP [inside] + Rifamycin B [inside] => ADP [inside] + Phosphate [inside] + H+ [inside] + Rifamycin B [outside] (rxn18890; gapfilling)
H2O [inside] + ATP [inside] + Streptomycin [inside] => ADP [inside] + Phosphate [inside] + H+ [inside] + Streptomycin [outside] (rxn18891; gapfilling)
H2O [inside] + ATP [inside] + 1-(L-threo-3,6-diamino-4-hydroxyhexanoic acid)viomycin [inside] => ADP [inside] + Phosphate [inside] + H+ [inside] + 1-(L-threo-3,6-diamino-4-hydroxyhexanoic acid)viomycin [outside] (rxn18892; gapfilling)
H2O [inside] + ATP [inside] + (R)-6-[L-2-(2-amino-1,4,5,6-tetrahydro-4-pyrimidinyl)glycine]viomycin [inside] => ADP [inside] + Phosphate [inside] + H+ [inside] + (R)-6-[L-2-(2-amino-1,4,5,6-tetrahydro-4-pyrimidinyl)glycine]viomycin [outside] (rxn18893; gapfilling)
H2O [inside] + ATP [inside] + Tylosin [inside] => ADP [inside] + Phosphate [inside] + H+ [inside] + Tylosin [outside] (rxn18894; gapfilling)
H2O [inside] + ATP [inside] + O-Phosphoviomycin [inside] => ADP [inside] + Phosphate [inside] + H+ [inside] + O-Phosphoviomycin [outside] (rxn18896; gapfilling)
H2O [inside] + ATP [inside] + Viomycin [inside] => ADP [inside] + Phosphate [inside] + H+ [inside] + Viomycin [outside] (rxn18897; gapfilling)
H2O [inside] + ATP [inside] + Fatty-Acyl-CoA [inside] <=> ADP [inside] + Phosphate [inside] + H+ [inside] + Fatty-Acyl-CoA [outside] (rxn18899; gapfilling)
H2O [inside] + ATP [inside] + Behenoyl-CoA [inside] => ADP [inside] + Phosphate [inside] + H+ [inside] + Behenoyl-CoA [outside] (rxn18900; gapfilling)
H2O [inside] + ATP [inside] + Lignoceroyl-CoA [inside] => ADP [inside] + Phosphate [inside] + H+ [inside] + Lignoceroyl-CoA [outside] (rxn18901; gapfilling)
H2O [inside] + ATP [inside] + Icosanoyl-CoA [inside] => ADP [inside] + Phosphate [inside] + H+ [inside] + Icosanoyl-CoA [outside] (rxn18902; gapfilling)
H2O [inside] + ATP [inside] + cerotoyl-CoA [inside] => ADP [inside] + Phosphate [inside] + H+ [inside] + cerotoyl-CoA [outside] (rxn18903; gapfilling)
H2O [inside] + ATP [inside] + Palmitoyl-CoA [inside] => ADP [inside] + Phosphate [inside] + H+ [inside] + Palmitoyl-CoA [outside] (rxn18904; gapfilling)
H2O [inside] + ATP [inside] + strcoa [inside] => ADP [inside] + Phosphate [inside] + H+ [inside] + strcoa [outside] (rxn18905; gapfilling)
H2O [inside] + ATP [inside] + Myristoyl-CoA [inside] => ADP [inside] + Phosphate [inside] + H+ [inside] + Myristoyl-CoA [outside] (rxn18906; gapfilling)
H2O [inside] + ATP [inside] + alpha-Factor [inside] <=> ADP [inside] + Phosphate [inside] + H+ [inside] + alpha-Factor [outside] (rxn18907; gapfilling)
H2O [inside] + ATP [inside] + Cl- [inside] => ADP [inside] + Phosphate [inside] + H+ [inside] + Cl- [outside] (rxn18908; gapfilling)
H2O [inside] + ATP [inside] + Ag [inside] => ADP [inside] + Phosphate [inside] + H+ [inside] + Ag [outside] (rxn18909; gapfilling)
H2O [inside] + ATP [inside] + 2 K+ [outside] + 3 Na+ [inside] => ADP [inside] + Phosphate [inside] + H+ [inside] + 2 K+ [inside] + 3 Na+ [outside] (rxn18910; gapfilling)
Choline [outside] + Na+ [outside] <=> Choline [inside] + Na+ [inside] (rxn19034; gapfilling)
Acetylcholine [outside] <=> Acetylcholine [inside] (rxn19035; gapfilling)
Formate [inside] + 2 H+ [outside] + Menaquinones [outside] <=> CO2 [inside] + H+ [inside] + Menaquinols [outside] (rxn19717; gapfilling)
O2 [inside] + 4 H+ [inside] + 2 Menaquinols [inside] <=> 2 H2O [inside] + 4 H+ [outside] + 2 Menaquinones [inside] (rxn22486; gapfilling)
Phosphoenolpyruvate [inside] + 2-amino-4-O-(2-amino-2-deoxy-beta-D-glucopyranosyl)-2-deoxy-beta-D-glucopyranose [outside] <=> Pyruvate [inside] + beta-D-glucosaminyl-(1->4)-beta-D-glucosamine-6-phosphate [inside] (rxn23061; gapfilling)
Phosphoenolpyruvate [inside] + N-Acetyl-D-glucosamine [outside] <=> Pyruvate [inside] + N-Acetyl-D-glucosamine 6-phosphate [inside] (rxn23064; gapfilling)
Phosphoenolpyruvate [inside] + N-Acetyl-beta-D-glucosamine [outside] <=> Pyruvate [inside] + N-Acetyl-D-glucosamine 6-phosphate [inside] (rxn23065; gapfilling)
2 Fe+2 [outside] <=> 2 Fe+2 [inside] (rxn25583; gapfilling)
Fe(II)-NA [outside] <=> Fe(II)-NA [inside] (rxn25598; gapfilling)
H+ [inside] + Na+ [inside] + Carboxylated-Biotinylated-MadF-Proteins [inside] <=> CO2 [inside] + Na+ [outside] + Biotinylated-MadF-Proteins [inside] (rxn25832; gapfilling)
Phosphoenolpyruvate [inside] + N-Acetylmuramate [outside] <=> Pyruvate [inside] + N-Acetyl-beta-muramate 6-phosphate [inside] (rxn25991; gapfilling)
H+ [outside] + Nitrate [inside] + Menaquinols [inside] <=> H2O [inside] + Nitrite [inside] + Menaquinones [inside] (rxn26054; gapfilling)
2 H+ [inside] + H2 [outside] + Menaquinones [inside] <=> 2 H+ [outside] + Menaquinols [inside] (rxn26158; gapfilling)
O2 [inside] + 4 H+ [inside] + 2 Ubiquinols [inside] <=> 2 H2O [inside] + 4 H+ [outside] + 2 Ubiquinones [inside] (rxn26291; gapfilling)
H+ [inside] + Sucrose [inside] + Protein-3-phospho-L-histidines [outside] <=> 6-Phosphosucrose [outside] + Protein-Histidines [outside] (rxn27257; gapfilling)
Phosphoenolpyruvate [inside] + Chitobiose [outside] <=> Pyruvate [inside] + chitobiose-6-phosphate [inside] (rxn27342; gapfilling)
Phosphoenolpyruvate [inside] + D-Mannitol [outside] <=> Pyruvate [inside] + D-mannitol, 1-(dihydrogenphosphate) [inside] (rxn27343; gapfilling)
Phosphoenolpyruvate [inside] + beta-D-Glucose [outside] <=> Pyruvate [inside] + beta-D-Glucose 6-phosphate [inside] (rxn27344; gapfilling)
Phosphoenolpyruvate [inside] + GLUM [outside] <=> Pyruvate [inside] + D-Glucosamine phosphate [inside] (rxn27345; gapfilling)
Fe-siderophores [outside] <=> Fe-siderophores [inside] (rxn27346; gapfilling)
H+ [outside] + Purine [outside] <=> H+ [inside] + Purine [inside] (rxn27354; gapfilling)
Phosphoenolpyruvate [inside] <=> Phosphoenolpyruvate [outside] (rxn27360; gapfilling)
L-Glutamate [inside] + Cystine [outside] <=> L-Glutamate [outside] + Cystine [inside] (rxn27361; gapfilling)
Formate [inside] + Oxalate [outside] <=> Formate [outside] + Oxalate [inside] (rxn27362; gapfilling)
NADH [inside] + H+ [inside] + Na+ [inside] + Ubiquinones [inside] <=> NAD [inside] + Na+ [outside] + Ubiquinols [inside] (rxn27363; gapfilling)
L-Ascorbate [inside] + Fe+3 [outside] => 2 H+ [inside] + Ascorbate radical [inside] + Fe+2 [outside] (rxn27371; gapfilling)
H+ [outside] + Cadaverine [outside] <=> H+ [inside] + Cadaverine [inside] (rxn27376; gapfilling)
Na+ [outside] + 2,3-Dioxo-L-gulonate [outside] <=> Na+ [inside] + 2,3-Dioxo-L-gulonate [inside] (rxn27377; gapfilling)
L-Arginine [inside] + L-Glutamine [outside] <=> L-Arginine [outside] + L-Glutamine [inside] (rxn27379; gapfilling)
H2O [inside] + ATP [inside] + 1-(9Z-hexadecenoyl)-glycero-3-phosphate [inside] => ADP [inside] + Phosphate [inside] + H+ [inside] + 1-(9Z-hexadecenoyl)-glycero-3-phosphate [outside] (rxn27583; gapfilling)
H2O [inside] + ATP [inside] + 1-18:1(9Z)-2-18:1(9Z)-phosphatidylglycerophosphate [inside] => ADP [inside] + Phosphate [inside] + H+ [inside] + 1-18:1(9Z)-2-18:1(9Z)-phosphatidylglycerophosphate [outside] (rxn27584; gapfilling)
H2O [inside] + ATP [inside] + Fatty-Acyl-CoA [inside] <=> ADP [inside] + Phosphate [inside] + H+ [outside] + Fatty-Acyl-CoA [outside] (rxn27592; gapfilling)
H2O [inside] + ATP [inside] + Butyryl-CoA [inside] => ADP [inside] + Phosphate [inside] + H+ [outside] + Butyryl-CoA [outside] (rxn27593; gapfilling)
H2O [inside] + ATP [inside] + Decanoyl-CoA [inside] => ADP [inside] + Phosphate [inside] + H+ [outside] + Decanoyl-CoA [outside] (rxn27594; gapfilling)
H2O [inside] + ATP [inside] + Octanoyl-CoA [inside] => ADP [inside] + Phosphate [inside] + H+ [outside] + Octanoyl-CoA [outside] (rxn27595; gapfilling)
H2O [inside] + ATP [inside] + cerotoyl-CoA [inside] => ADP [inside] + Phosphate [inside] + H+ [outside] + cerotoyl-CoA [outside] (rxn27596; gapfilling)
H2O [inside] + ATP [inside] + 2-carboxyl-cerotoyl-CoA [inside] => ADP [inside] + Phosphate [inside] + H+ [outside] + 2-carboxyl-cerotoyl-CoA [outside] (rxn27597; gapfilling)
H2O [inside] + ATP [inside] + Lauroyl-CoA [inside] => ADP [inside] + Phosphate [inside] + H+ [outside] + Lauroyl-CoA [outside] (rxn27598; gapfilling)
H2O [inside] + ATP [inside] + Palmitoyl-CoA [inside] => ADP [inside] + Phosphate [inside] + H+ [outside] + Palmitoyl-CoA [outside] (rxn27599; gapfilling)
H2O [inside] + ATP [inside] + strcoa [inside] => ADP [inside] + Phosphate [inside] + H+ [outside] + strcoa [outside] (rxn27600; gapfilling)
H2O [inside] + ATP [inside] + Myristoyl-CoA [inside] => ADP [inside] + Phosphate [inside] + H+ [outside] + Myristoyl-CoA [outside] (rxn27601; gapfilling)
H2O [inside] + ATP [inside] + Ca2+ [inside] => ADP [inside] + Phosphate [inside] + Ca2+ [outside] + H+ [outside] (rxn27614; gapfilling)
H2O [inside] + ATP [inside] + ferric enterobactin [outside] => ADP [inside] + Phosphate [inside] + H+ [inside] + ferric enterobactin [inside] (rxn27626; gapfilling)
H2O [inside] + ATP [inside] + Ferric-Hydroxamate-Complexes [outside] <=> ADP [inside] + Phosphate [inside] + H+ [inside] + Ferric-Hydroxamate-Complexes [inside] (rxn27627; gapfilling)
H2O [inside] + ATP [inside] + Peptides [outside] <=> ADP [inside] + Phosphate [inside] + H+ [inside] + Peptides [inside] (rxn27632; gapfilling)
H2O [inside] + ATP [inside] + Alkylphosphonates [outside] <=> ADP [inside] + Phosphate [inside] + H+ [inside] + Alkylphosphonates [inside] (rxn27633; gapfilling)
H2O [inside] + ATP [inside] + Aliphatic-Sulfonates [outside] <=> ADP [inside] + Phosphate [inside] + H+ [inside] + Aliphatic-Sulfonates [inside] (rxn27637; gapfilling)
H2O [inside] + ATP [inside] + DIPEPTIDES [outside] <=> ADP [inside] + Phosphate [inside] + H+ [inside] + DIPEPTIDES [inside] (rxn27639; gapfilling)
EG11489-MONOMER [inside] <=> EG11489-MONOMER [outside] (rxn28303; gapfilling)
Neu5Ac [outside] <=> Neu5Ac [inside] (rxn28539; gapfilling)
Cbl [outside] <=> Cbl [inside] (rxn28561; gapfilling)
ferric enterobactin [outside] <=> ferric enterobactin [inside] (rxn28564; gapfilling)
Carbohydrates [outside] <=> Carbohydrates [inside] (rxn28565; gapfilling)
Levan n [outside] <=> Levan n [inside] (rxn28567; gapfilling)
6G-kestotriose [outside] <=> 6G-kestotriose [inside] (rxn28568; gapfilling)
alpha-D-Galactose [outside] <=> alpha-D-Galactose [inside] (rxn28569; gapfilling)
alpha-D-Glucose [outside] <=> alpha-D-Glucose [inside] (rxn28570; gapfilling)
alpha-Maltose [outside] <=> alpha-Maltose [inside] (rxn28571; gapfilling)
beta-D-Fructose [outside] <=> beta-D-Fructose [inside] (rxn28572; gapfilling)
1,6-kestotetraose [outside] <=> 1,6-kestotetraose [inside] (rxn28573; gapfilling)
Melitose [outside] <=> Melitose [inside] (rxn28574; gapfilling)
N-Acetyl-beta-D-galactosamine [outside] <=> N-Acetyl-beta-D-galactosamine [inside] (rxn28575; gapfilling)
Xylobiose [outside] <=> Xylobiose [inside] (rxn28576; gapfilling)
(+)-Xylose [outside] <=> (+)-Xylose [inside] (rxn28577; gapfilling)
6G,6-kestotetraose [outside] <=> 6G,6-kestotetraose [inside] (rxn28579; gapfilling)
L-Iditol [outside] <=> L-Iditol [inside] (rxn28580; gapfilling)
D-Lyxulose [outside] <=> D-Lyxulose [inside] (rxn28582; gapfilling)
beta-D-Glucose [outside] <=> beta-D-Glucose [inside] (rxn28584; gapfilling)
Maltose [outside] <=> Maltose [inside] (rxn28586; gapfilling)
N-Acetyl-alpha-D-glucosamine 1-phosphate [outside] <=> N-Acetyl-alpha-D-glucosamine 1-phosphate [inside] (rxn28591; gapfilling)
N-Acetyl-beta-D-glucosamine [outside] <=> N-Acetyl-beta-D-glucosamine [inside] (rxn28592; gapfilling)
alpha-D-Xylose [outside] <=> alpha-D-Xylose [inside] (rxn28596; gapfilling)
Fe(III)dicitrate [outside] <=> Fe(III)dicitrate [inside] (rxn28597; gapfilling)
Ferrichrome [outside] <=> Ferrichrome [inside] (rxn28599; gapfilling)
coprogen [outside] <=> coprogen [inside] (rxn28601; gapfilling)
ferric 2,3-dihydroxybenzoylserine [outside] <=> ferric 2,3-dihydroxybenzoylserine [inside] (rxn28603; gapfilling)
H+ [outside] + Inosine [inside] <=> H+ [inside] + Inosine [outside] (rxn28604; gapfilling)
Long-Chain-Fatty-Acids [outside] <=> Long-Chain-Fatty-Acids [inside] (rxn28605; gapfilling)
Oleate [outside] <=> Oleate [inside] (rxn28606; gapfilling)
Unspecified-Ion-Or-Solute [outside] <=> Unspecified-Ion-Or-Solute [inside] (rxn28607; gapfilling)
H+ [outside] + Guanosine [inside] <=> H+ [inside] + Guanosine [outside] (rxn28613; gapfilling)
Hydrophilic-Solute-Or-Ion-LT-600Da [outside] <=> Hydrophilic-Solute-Or-Ion-LT-600Da [inside] (rxn28616; gapfilling)
Mono-Di-And-Tri-Saccharides-LT-600Da [outside] <=> Mono-Di-And-Tri-Saccharides-LT-600Da [inside] (rxn28617; gapfilling)
Na+ [outside] + Drugs [inside] <=> Na+ [inside] + Drugs [outside] (rxn28618; gapfilling)
H+ [outside] + Cycloserine [outside] <=> H+ [inside] + Cycloserine [inside] (rxn28671; gapfilling)
Enterobactin [inside] <=> Enterobactin [outside] (rxn28793; gapfilling)
H+ [outside] + alpha-L-arabinopyranose [outside] <=> H+ [inside] + alpha-L-arabinopyranose [inside] (rxn29024; gapfilling)
Succinate [inside] + L-Aspartate [outside] <=> Succinate [outside] + L-Aspartate [inside] (rxn29025; gapfilling)
3 H+ [outside] + C4-dicarboxylates [outside] <=> 3 H+ [inside] + C4-dicarboxylates [inside] (rxn29027; gapfilling)
H+ [outside] + Nucleosides [outside] <=> H+ [inside] + Nucleosides [inside] (rxn29031; gapfilling)
H+ [outside] + L-Rhamnose [outside] <=> H+ [inside] + L-Rhamnose [inside] (rxn29044; gapfilling)
L-Glutamate [outside] + 2 Na+ [outside] <=> L-Glutamate [inside] + 2 Na+ [inside] (rxn29048; gapfilling)
Ni2+ [outside] <=> Ni2+ [inside] (rxn29057; gapfilling)
O-Antigens [inside] <=> O-Antigens [outside] (rxn29059; gapfilling)
Phosphoenolpyruvate [inside] + beta-Cellobiose [outside] <=> Pyruvate [inside] + cellobiose 6-phoshate [inside] (rxn29063; gapfilling)
Phosphoenolpyruvate [inside] + D-Fructose [outside] => Pyruvate [inside] + D-fructose-1-phosphate [inside] (rxn29064; gapfilling)
Phosphoenolpyruvate [inside] + D-Fructose [outside] => Pyruvate [inside] + beta-D-Fructose 6-phosphate [inside] (rxn29066; gapfilling)
L-Glutamate [outside] + 2 H+ [outside] <=> L-Glutamate [inside] + 2 H+ [inside] (rxn29068; gapfilling)
Phosphoenolpyruvate [inside] + MANNOSE [outside] <=> Pyruvate [inside] + D-mannose-6-phosphate [inside] (rxn29069; gapfilling)
Phosphoenolpyruvate [inside] + Sorbitol [outside] <=> Pyruvate [inside] + D-glucitol 6-phosphate [inside] (rxn29070; gapfilling)
H+ [outside] + L-Fucose [outside] <=> H+ [inside] + L-Fucose [inside] (rxn29075; gapfilling)
Peptide-Antibiotics [outside] <=> Peptide-Antibiotics [inside] (rxn29078; gapfilling)
H+ [outside] + beta D-Galactose [outside] <=> H+ [inside] + beta D-Galactose [inside] (rxn29080; gapfilling)
Citrulline [inside] <=> Citrulline [outside] (rxn29082; gapfilling)
H+ [outside] + 2-Aminobutan-4-olide [inside] <=> H+ [inside] + 2-Aminobutan-4-olide [outside] (rxn29089; gapfilling)
H+ [outside] + Neu5Ac [outside] <=> H+ [inside] + Neu5Ac [inside] (rxn29090; gapfilling)
H+ [outside] + alpha-D-Xylose [outside] <=> H+ [inside] + alpha-D-Xylose [inside] (rxn29094; gapfilling)
Phosphate [inside] + beta-D-Glucose 6-phosphate [outside] <=> Phosphate [outside] + beta-D-Glucose 6-phosphate [inside] (rxn29095; gapfilling)
H+ [outside] + GLUCURONATE [outside] <=> H+ [inside] + GLUCURONATE [inside] (rxn29096; gapfilling)
H+ [outside] + alpha-L-arabinopyranose [inside] <=> H+ [inside] + alpha-L-arabinopyranose [outside] (rxn29097; gapfilling)
H+ [outside] + fosmidomycin [inside] <=> H+ [inside] + fosmidomycin [outside] (rxn29098; gapfilling)
H+ [outside] + Drugs [inside] <=> H+ [inside] + Drugs [outside] (rxn29099; gapfilling)
L-Lysine [outside] + Cadaverine [inside] <=> L-Lysine [inside] + Cadaverine [outside] (rxn29100; gapfilling)
H2O [inside] + ATP [inside] + Arsenate [inside] => ADP [inside] + Phosphate [inside] + H+ [inside] + Arsenate [outside] (rxn29101; gapfilling)
H+ [outside] + FRUCTURONATE [outside] <=> H+ [inside] + FRUCTURONATE [inside] (rxn29102; gapfilling)
Ag [inside] <=> Ag [outside] (rxn29104; gapfilling)
Drugs [inside] <=> Drugs [outside] (rxn29105; gapfilling)
Na+ [outside] + Melibiose [outside] <=> Na+ [inside] + Melibiose [inside] (rxn29106; gapfilling)
Melibiose [outside] + Li+ [outside] <=> Melibiose [inside] + Li+ [inside] (rxn29107; gapfilling)
H+ [outside] + Glucuronides [outside] <=> H+ [inside] + Glucuronides [inside] (rxn29108; gapfilling)
POLYPEPTIDE [inside] <=> POLYPEPTIDE [outside] (rxn29109; gapfilling)
Glucarate [outside] <=> Glucarate [inside] (rxn29111; gapfilling)
H2O [inside] + ATP [inside] + N-Acetyl-beta-D-glucosamine [inside] => ADP [inside] + Phosphate [inside] + H+ [inside] + N-Acetyl-beta-D-glucosamine [outside] (rxn29114; gapfilling)
PM [outside] <=> PM [inside] (rxn29116; gapfilling)
H2O [inside] + ATP [inside] + Macrolide-Antibiotics [inside] <=> ADP [inside] + Phosphate [inside] + H+ [inside] + Macrolide-Antibiotics [outside] (rxn29118; gapfilling)
H+ [outside] + GlcNAc-1,6-anhMurNAc-L-Ala-gamma-D-Glu-DAP-D-Ala [outside] <=> H+ [inside] + GlcNAc-1,6-anhMurNAc-L-Ala-gamma-D-Glu-DAP-D-Ala [inside] (rxn29119; gapfilling)
H+ [outside] + 4-Hydroxybenzoate [inside] <=> H+ [inside] + 4-Hydroxybenzoate [outside] (rxn29120; gapfilling)
H+ [outside] + beta-L-lyxopyranose [outside] <=> H+ [inside] + beta-L-lyxopyranose [inside] (rxn29121; gapfilling)
BIOT [outside] <=> BIOT [inside] (rxn29122; gapfilling)
H+ [outside] + N-acetyl-beta-D-glucosamine(anhydrous)-N-acetylmuramate [outside] <=> H+ [inside] + N-acetyl-beta-D-glucosamine(anhydrous)-N-acetylmuramate [inside] (rxn29123; gapfilling)
H+ [outside] + As(III) [inside] <=> H+ [inside] + As(III) [outside] (rxn29124; gapfilling)
Aromatic-Amino-Acids [inside] <=> Aromatic-Amino-Acids [outside] (rxn29125; gapfilling)
H+ [outside] + TRIPEPTIDES [outside] <=> H+ [inside] + TRIPEPTIDES [inside] (rxn29136; gapfilling)
partially N-deacetylated poly-beta-1,6-N-acetyl-D-glucosamine [inside] <=> partially N-deacetylated poly-beta-1,6-N-acetyl-D-glucosamine [outside] (rxn29144; gapfilling)
Undecaprenyl phosphate alpha-L-Ara4N [inside] <=> Undecaprenyl phosphate alpha-L-Ara4N [outside] (rxn29145; gapfilling)
(R)-Lipoic acid [outside] <=> (R)-Lipoic acid [inside] (rxn29146; gapfilling)
Cu(I) [inside] <=> Cu(I) [outside] (rxn29147; gapfilling)
Cobinamide [outside] <=> Cobinamide [inside] (rxn29150; gapfilling)
GlcNAc-(1->4)-MurNAc-pentapeptide-diphosphoundecaprenol [inside] <=> GlcNAc-(1->4)-MurNAc-pentapeptide-diphosphoundecaprenol [outside] (rxn29153; gapfilling)
H+ [outside] + DIPEPTIDES [outside] <=> H+ [inside] + DIPEPTIDES [inside] (rxn29154; gapfilling)
Chitobiose [outside] <=> Chitobiose [inside] (rxn29180; gapfilling)
Phosphoenolpyruvate [inside] + N-acetyl-beta-D-mannosamine [outside] <=> Pyruvate [inside] + N-Acetylmannosamine 6-phosphate [inside] (rxn29181; gapfilling)
1-Deoxy-D-xylulose [outside] <=> 1-Deoxy-D-xylulose [inside] (rxn29182; gapfilling)
2,3-Dihydroxy-N-benzoyl-L-serine [inside] <=> 2,3-Dihydroxy-N-benzoyl-L-serine [outside] (rxn29183; gapfilling)
H+ [outside] + 4-aminobenzoyl-glutamate [outside] <=> H+ [inside] + 4-aminobenzoyl-glutamate [inside] (rxn29184; gapfilling)
(2R,4S)-2-methyl-2,3,3,4-tetrahydroxytetrahydrofuran [inside] <=> (2R,4S)-2-methyl-2,3,3,4-tetrahydroxytetrahydrofuran [outside] (rxn29185; gapfilling)
H2O [inside] + ATP [inside] + (2R,4S)-2-methyl-2,3,3,4-tetrahydroxytetrahydrofuran [outside] => ADP [inside] + Phosphate [inside] + H+ [inside] + (2R,4S)-2-methyl-2,3,3,4-tetrahydroxytetrahydrofuran [inside] (rxn29186; gapfilling)
5-Methylthio-D-ribose [inside] <=> 5-Methylthio-D-ribose [outside] (rxn29189; gapfilling)
Dimethylbenzimidazole [inside] <=> Dimethylbenzimidazole [outside] (rxn29191; gapfilling)
4-Methyl-5--2-hydroxyethyl-thiazole [inside] <=> 4-Methyl-5--2-hydroxyethyl-thiazole [outside] (rxn29192; gapfilling)
Hydracrylic acid [inside] <=> Hydracrylic acid [outside] (rxn29193; gapfilling)
Nucleosides [inside] <=> Nucleosides [outside] (rxn29195; gapfilling)
ApppA [outside] <=> ApppA [inside] (rxn29198; gapfilling)
Acetyl-maltose [inside] <=> Acetyl-maltose [outside] (rxn29214; gapfilling)
d-biotin d-sulfoxide [inside] <=> d-biotin d-sulfoxide [outside] (rxn29215; gapfilling)
H2O [inside] + ATP [inside] + Glycerol 2-phosphate [outside] <=> ADP [inside] + Phosphate [inside] + H+ [inside] + Glycerol 2-phosphate [inside] (rxn29217; gapfilling)
H2O [inside] + ATP [inside] + Selenate [outside] => ADP [inside] + Phosphate [inside] + H+ [inside] + Selenate [inside] (rxn29218; gapfilling)
H2O [inside] + ATP [inside] + Selenite [outside] => ADP [inside] + Phosphate [inside] + H+ [inside] + Selenite [inside] (rxn29219; gapfilling)
Selenocysteine [outside] <=> Selenocysteine [inside] (rxn29220; gapfilling)
N-Ribosylnicotinamide [outside] <=> N-Ribosylnicotinamide [inside] (rxn29221; gapfilling)
2 H+ [outside] + Drugs [inside] <=> 2 H+ [inside] + Drugs [outside] (rxn29225; gapfilling)
F- [inside] <=> F- [outside] (rxn29228; gapfilling)
Succinate [inside] + (S,S)-Tartaric acid [outside] <=> Succinate [outside] + (S,S)-Tartaric acid [inside] (rxn29229; gapfilling)
Phosphate [outside] + beta-D-Fructose 6-phosphate [inside] <=> Phosphate [inside] + beta-D-Fructose 6-phosphate [outside] (rxn29231; gapfilling)
Phosphate [outside] + D-mannose-6-phosphate [inside] <=> Phosphate [inside] + D-mannose-6-phosphate [outside] (rxn29232; gapfilling)
H2O [inside] + ATP [inside] + Sulfate [outside] <=> ADP [inside] + Phosphate [inside] + Sulfate [inside] + H+ [outside] (rxn29239; gapfilling)
L-Glutamate [inside] + L-Malate [outside] <=> L-Glutamate [outside] + L-Malate [inside] (rxn29243; gapfilling)
beta-D-Glucose 6-phosphate [outside] <=> beta-D-Glucose 6-phosphate [inside] (rxn29246; gapfilling)
RIBOSE [outside] <=> RIBOSE [inside] (rxn29247; gapfilling)
beta-D-Ribofuranose [outside] <=> beta-D-Ribofuranose [inside] (rxn29249; gapfilling)
Ribose [outside] <=> Ribose [inside] (rxn29250; gapfilling)
Multidrug [outside] <=> Multidrug [inside] (rxn29251; gapfilling)
Metal-Ions [outside] <=> Metal-Ions [inside] (rxn29252; gapfilling)
H+ [outside] + Na+ [outside] <=> H+ [inside] + Na+ [inside] (rxn29253; gapfilling)
H+ [inside] + Cations [outside] <=> H+ [outside] + Cations [inside] (rxn29255; gapfilling)
H+ [inside] + Fe+3 [outside] <=> H+ [outside] + Fe+3 [inside] (rxn29260; gapfilling)
Mn2+ [outside] + H+ [inside] <=> Mn2+ [inside] + H+ [outside] (rxn29262; gapfilling)
H+ [inside] + Trimethylsulfonium [outside] <=> H+ [outside] + Trimethylsulfonium [inside] (rxn29263; gapfilling)
OLIGOPEPTIDES [outside] <=> OLIGOPEPTIDES [inside] (rxn29264; gapfilling)
Lipid [outside] <=> Lipid [inside] (rxn29317; gapfilling)
Nucleotides [outside] <=> Nucleotides [inside] (rxn29319; gapfilling)
cAMP [outside] <=> cAMP [inside] (rxn29322; gapfilling)
CTP [outside] <=> CTP [inside] (rxn29325; gapfilling)
dCTP [outside] <=> dCTP [inside] (rxn29329; gapfilling)
dUDP [outside] <=> dUDP [inside] (rxn29332; gapfilling)
dUTP [outside] <=> dUTP [inside] (rxn29334; gapfilling)
dTDP [outside] <=> dTDP [inside] (rxn29338; gapfilling)
UTP [outside] <=> UTP [inside] (rxn29342; gapfilling)
an alcohol group [outside] <=> an alcohol group [inside] (rxn29343; gapfilling)
Purine [outside] <=> Purine [inside] (rxn29344; gapfilling)
Acids [outside] <=> Acids [inside] (rxn29345; gapfilling)
12-Oxo-9(Z)-dodecenoic acid [outside] <=> 12-Oxo-9(Z)-dodecenoic acid [inside] (rxn29346; gapfilling)
13(S)-HPODE [outside] <=> 13(S)-HPODE [inside] (rxn29348; gapfilling)
18-Hydroxyoleate [outside] <=> 18-Hydroxyoleate [inside] (rxn29349; gapfilling)
18-Oxooleate [outside] <=> 18-Oxooleate [inside] (rxn29350; gapfilling)
4-methylthio 2-oxobutyrate [outside] <=> 4-methylthio 2-oxobutyrate [inside] (rxn29353; gapfilling)
13(S)-HPOT [outside] <=> 13(S)-HPOT [inside] (rxn29354; gapfilling)
12,13(S)-EOT [outside] <=> 12,13(S)-EOT [inside] (rxn29355; gapfilling)
12-OPDA [outside] <=> 12-OPDA [inside] (rxn29356; gapfilling)
OPC-8:0 [outside] <=> OPC-8:0 [inside] (rxn29357; gapfilling)
Geranic acid [outside] <=> Geranic acid [inside] (rxn29358; gapfilling)
HPA [outside] <=> HPA [inside] (rxn29359; gapfilling)
Petroselinic acid [outside] <=> Petroselinic acid [inside] (rxn29360; gapfilling)
3,5-tetradecadienoate [outside] <=> 3,5-tetradecadienoate [inside] (rxn29361; gapfilling)
Octadec-9-ene-1,18-dioic-acid [outside] <=> Octadec-9-ene-1,18-dioic-acid [inside] (rxn29363; gapfilling)
p-hydroxyphenylpyruvate [outside] <=> p-hydroxyphenylpyruvate [inside] (rxn29364; gapfilling)
D-threo-Isocitric acid [outside] <=> D-threo-Isocitric acid [inside] (rxn29365; gapfilling)
Amino-Acids-20 [outside] <=> Amino-Acids-20 [inside] (rxn29366; gapfilling)
Deoxynojirimycin [outside] <=> Deoxynojirimycin [inside] (rxn29367; gapfilling)
1-deoxyxylonojirimycin [outside] <=> 1-deoxyxylonojirimycin [inside] (rxn29368; gapfilling)
Thyminose [outside] <=> Thyminose [inside] (rxn29369; gapfilling)
4-amino-4-deoxy-L-arabinose [outside] <=> 4-amino-4-deoxy-L-arabinose [inside] (rxn29370; gapfilling)
allolactose [outside] <=> allolactose [inside] (rxn29371; gapfilling)
D-Altrose [outside] <=> D-Altrose [inside] (rxn29373; gapfilling)
D-Apiose [outside] <=> D-Apiose [inside] (rxn29374; gapfilling)
alpha-L-arabinopyranose [outside] <=> alpha-L-arabinopyranose [inside] (rxn29375; gapfilling)
beta-L-arabinopyranose [outside] <=> beta-L-arabinopyranose [inside] (rxn29376; gapfilling)
beta-Cellobiose [outside] <=> beta-Cellobiose [inside] (rxn29377; gapfilling)
Cellotriose [outside] <=> Cellotriose [inside] (rxn29378; gapfilling)
Kanosamine [outside] <=> Kanosamine [inside] (rxn29379; gapfilling)
(1,6)-beta-galactobiose [outside] <=> (1,6)-beta-galactobiose [inside] (rxn29381; gapfilling)
trigalacturonate [outside] <=> trigalacturonate [inside] (rxn29382; gapfilling)
UDP-2,3-diacetamido-2,3-dideoxy-alpha-D-glucuronate [outside] <=> UDP-2,3-diacetamido-2,3-dideoxy-alpha-D-glucuronate [inside] (rxn29383; gapfilling)
UDP-2,3-diacetamido-2,3-dideoxy-alpha-D-mannuronate [outside] <=> UDP-2,3-diacetamido-2,3-dideoxy-alpha-D-mannuronate [inside] (rxn29384; gapfilling)
alpha-L-fucopyranose [outside] <=> alpha-L-fucopyranose [inside] (rxn29385; gapfilling)
alpha-D-Aldosyl beta-D-fructoside [outside] <=> alpha-D-Aldosyl beta-D-fructoside [inside] (rxn29386; gapfilling)
alpha-D-Gal-(1->3)-alpha-D-Gal-(1->2)-beta-D-Fru [outside] <=> alpha-D-Gal-(1->3)-alpha-D-Gal-(1->2)-beta-D-Fru [inside] (rxn29388; gapfilling)
Mannosylfructose 6-phosphate [outside] <=> Mannosylfructose 6-phosphate [inside] (rxn29389; gapfilling)